EC 3.4.21.112: site-1 protease (BRENDA) (part 2 of 3)
Reaction: processes precursors containing basic and hydrophobic/aliphatic residues at P4 and P2, respectively, with a relatively relaxed acceptance of amino acids at P1 and P3
Specific activity in Homo sapiens: 0.007 µmol/min/mg (first 997 amino acids of human S1P lacking the C-terminal transmembrane region prepared from Trichoplusia ni egg, High Five cells) [Bodvard 2007]; 0.022 µmol/min/mg (first 997 amino acids of human S1P lacking the C-terminal transmembrane region prepared from Sf21 cells, 103fold purified) [Bodvard 2007]; 0.2 µmol/min/mg (first 997 amino acids of human S1P lacking the C-terminal transmembrane region prepared from Sf21 cells) [Bodvard 2007]
Function in Homo sapiens: 9 amino acid residues at the cleavage site (P1-P8) and P1' are necessary and sufficient to define the subcellular location of processing and to determine to what extent processing of a substrate depends on SKI-1/S1P maturation [Da Palma 2014]; physiological function (the enzyme plays crucial roles in cellular homeostatic functions and is hijacked by pathogenic viruses for the processing of their envelope glycoproteins. Zymogen activation of the enzyme involves sequential autocatalytic processing of its N-terminal prodomain at sites B'/B followed by the C'/C sites. All incompletely matured intermediates of SKI-1/S1P showed full catalytic activity toward cellular substrates, whereas optimal cleavage of viral glycoproteins depended on B'/B processing. Incompletely matured forms of SKI-1/S1P further process cellular and viral substrates in distinct subcellular compartments) [Da Palma 2014]; malfunction (enzyme SKI-1 inhibition induces apoptosis of melanoma cells by a non-ATF6-dependent mechanism, overview) [Weiss 2014]; physiological function (the enzyme regulates cartilage development, bone mineralization, and processing of viral glycoproteins, its overexpression is linked to carcinogenesis in some solid tumors, biological role of enzyme SKI-1 in melanoma development, overview) [Weiss 2014]; malfunction (soluble enzyme is unable to process arenavirus glycoproteinss at the cell surface) [Burri 2012]; the transmembrane anchorage and the cytoplasmic domain of SKI-1/S1P are dispensable for arenavirus glycoprotein processing [Burri 2012]; physiological function (a crucial step in the life cycle of arenaviruses is the biosynthesis of the mature fusion-active viral envelope glycoprotein that is essential for virus-host cell attachment and entry. The maturation of the arenavirus envelope glycoprotein precursor critically depends on proteolytic processing by the cellular proprotein convertase subtilisin kexin isozyme-1/site-1 protease) [Burri 2012]; modeling of the SKI-1/S1P catalytic pocket identifies Y285 as a residue that potentially interacts with arenavirus envelope glycoprotein precursor residue Y253. The the catalytic triad is formed by residues D218, H249, and S414 [Burri 2013]; physiological function (the arenaviruses are an important family of emerging viruses that includes several causative agents of severe hemorrhagic fevers in humans that represent serious public health problems. A crucial step of the arenavirus life cycle is maturation of the envelope glycoprotein precursor by the cellular subtilisin kexin isozyme 1/site 1 protease) [Burri 2013]
Function in Homo sapiens: physiological function (inhibition of S1P enzymatic activity in human hepatoma Huh-7.5.1 cells results in a robust reduction of the numbers of lipid droplets and lipid droplet-positive areas and effectively inhibits infection by dengue virsu DENV. Pre-treatment of Huh-7.5.1 cells with PF-429242 results in a dose-dependent inhibition of DENV and an about 3-log decrease in DENV-2 titer with 20 microM of PF-429242. Post-treatment of DENV-2 infected Huh-7.5.1 cells with PF-429242 does not affect viral RNA abundance, but it does compromise the assembly and/or release of infectious virus particles. PF-429242 antiviral activity is reversed by exogenous oleic acid) [Hyrina 2017]; physiological function (inhibition of site-1 protease leads to a profound reduction in plasmablast number linked to induction of autophagy. Plasmablasts generated in the presence of site-1 protease inhibitor segregate into CD38high and CD38low populations, the latter characterized by a marked reduction in the capacity to secrete IgG. Site-1 protease inhibition is accompanied by a distinctive change in gene expression associated with amino acid, steroid and fatty acid synthesis pathways) [Al-Maskari 2018]
Localisation in Homo sapiens: Golgi apparatus [Seidah 1999b, Stirling 2005, Urata 2011, Burri 2012]; endoplasmic reticulum (relocalization of SP1 and SP2 with brefeldin A, reconstitution of the sequential cleavage of ATF6) [Shen 2004]; Golgi apparatus (SP1 localizes to the same compartment as SP2, the cis/medial Golgi) [Shen 2004]; endoplasmic reticulum [Seidah 2004, Lenz 2001, De Windt 2007, Urata 2011, Burri 2012]; membrane [Seidah 2004, Pullikotil 2007]; endoplasmic reticulum (St-2 production) [Pullikotil 2007]; Golgi apparatus (most of membrane-bound SKI-1 and its stumps St-1 and St-2 localize to the Golgi and can enter the endosomal/lysosomal compartments but do not sort to the cell surface) [Pullikotil 2007]; Golgi membrane [Da Palma 2014]; membrane (transmembrane protein) [Da Palma 2014]; the truncated mutant DELTA AC SKI-1/S1P BTMD, truncated before the transmembrane domain, stays in the endoplasmic reticulum [Da Palma 2014]
Source tissue in Homo sapiens: HeLa cell [Shen 2004]; SW-13 cell, infected with crimean-Congo hemorrhagic fever virus [Sanchez 2006]; SW-13 cell [Sanchez 2006, Bergeron 2007]; Hep-G2 cell [Pullikotil 2007, Weiss 2014]; Huh-7 cell [Pullikotil 2007]; HEK-293 cell [Urata 2011]; A-375 cell [Weiss 2014]; G-361 cell [Weiss 2014]; IGR-37 cell [Weiss 2014]; IPC298 cell [Weiss 2014]; melanoma cell (the enzyme SKI-1 is constitutively expressed in human pigment cells with higher SKI activity in seven out of eight melanoma cell lines compared with normal melanocytes, also detectable in tumor cells of melanoma metastases) [Weiss 2014]; subtilisin-kexin isoenzyme-1 (SKI-1) expression and activity in human pigment cells in vitro, as well as in normal human skin and metastatic melanoma, overview [Weiss 2014]; SK-MEl-30 cell [Weiss 2014]; skin [Weiss 2014]; WM-35 cell [Weiss 2014]; WM-9 cell [Weiss 2014]; WM-902B cell [Weiss 2014]; fibroblast [Kluender 2015]; Huh-7.5.1 cell [Hyrina 2017]; B-cell (primary B-cell) [Al-Maskari 2018]; primary cell [Al-Maskari 2018]
Post-translational modification in Homo sapiens: glycoprotein (putative N-glycosylation at Asn148) [Toure 2000]; proteolytic modification (proSKI-1 is converted to active SKI-1) [Toure 2000]; glycoprotein [Seidah 1999b, Da Palma 2014]; proteolytic modification (proSKI-1 is processed into two membrane-bound forms of SKI-1: 120000 Da and 106000 Da) [Seidah 1999b]; proteolytic modification (zymogen activation of the enzyme involves sequential autocatalytic processing of its N-terminal prodomain at sites B'/B followed by the C'/C sites. Autocatalytic maturation by sequential cleavages of the N-terminal pro-domain first at sites B'/B (RKVF2RSLK1372), followed by site C (RRLL1862), with crucial roles for R and V/L residues at P4 and P2 (fourth and second residue upstream the scissile bond, respectively). Enzyme autoprocessing results in intermediates whose catalytic domain remains associated with prodomain fragments of different lengths. 9 Amino acid residues at the cleavage site (P1-P8) and P1' are necessary and sufficient to define the subcellular location of processing and to determine to what extent processing of a substrate depends on SKI-1/S1P maturation. Mature enzyme retains prodomain fragments of different lengths, overview. The post-translational modifications are crucial for the subcellular localization of autoprocessing intermediates of the enzyme) [Da Palma 2014]; proteolytic modification (the enzyme performs autocatalytic cleavage and activation depending on the recognition site RRLL, present in the enzyme prodomain) [Burri 2012]
Variants in Homo sapiens: R130A/K131A (proSKI variant that exhibits no basic residue at the P4 position, has no effect on HMG-CoA reductase mRNA levels) [De Windt 2007]; R134E (proSKI variant that lacks autocatalytic primary cleavage site RSLK, most efficient inhibitor of HMG-CoA reductase expression) [De Windt 2007]; H249A (active site mutant, autocatalytic generation of St-1 is abrogated, St-2 fragment is generated at a level of ca. 15%) [Pullikotil 2007]; I985A (has no effect on generation of St-2) [Pullikotil 2007]; I989L (results in more than 90% reduction in the generation of St-2) [Pullikotil 2007]; K948A (shedding site mutant) [Pullikotil 2007]; L952A (shedding site mutant) [Pullikotil 2007]; M990A (fails to generate St-2) [Pullikotil 2007]; M990I (fails to generate St-2) [Pullikotil 2007]; M990L (fails to generate St-2) [Pullikotil 2007]; in the triple shedding site mutant KLL/A autocatalytic generation of St-1 is abrogated, St-2 fragment is generated at a level of ca. 15% [Pullikotil 2007]; N995A (has no effect on generation of St-2) [Pullikotil 2007]; Y994A (has no effect on generation of St-2) [Pullikotil 2007]; Y994A/N995A (has no effect on generation of St-2) [Pullikotil 2007]; Crimean Congo hemorrhagic fever virus-infected cells deficient in SKI-1/S1P produce no infectious virus, although precursor Gn and precursor Gc accumulate normally in the Golgi apparatus, the site of virus assembly. Complementation of SKI-1/S1P-deficient cells with a SKI-1/S1P expression vector restores release of infectious virus [Bergeron 2007]; using SRD12B mutant cells lacking the S1P gene, it is shown that lack of glycoprotein processing of Junin virus dramatically reduces production of infectious virus and prevents cell-to-cell propagation. Infection of S1P-deficient cells results in viral persistence over several weeks without the emergence of escape variants able to use other cellular proteases for GP processing [Rojek 2008]; H249A (site-directed mutagenesis, catalytically inactive mutant) [Da Palma 2014]; the soluble form of the enzyme is truncated before the transmembrane domain and comprised the ectodomain, followed by a C-terminal V5 tag, i.e. DELTA AC SKI-1/S1P BTMD. Extended mutagenesis performed on a region proximal to the C site results in normal SKI-1/S1P maturation at the B'/B intermediate state, suggesting that processing at B'/B either precedes or occurs independently of C site cleavage. The combined mutation at the C and C' sites results in marked reduction of the mature C form indicating that, similar to B'/B, mutation of both C and C' processing sites is required to prevent maturation [Da Palma 2014]
Variants in Homo sapiens: R130E/R134E (site-directed mutagenesis, the double mutations at the B'/B site prevents autoprocessing) [Da Palma 2014]; R134E (site-directed mutagenesis, the single prodomain mutant, at the B autoprocessing site, allows maturation comparably with the wild-type enzyme) [Da Palma 2014]; R160E (site-directed mutagenesis) [Da Palma 2014]; R163E/R164E (site-directed mutagenesis) [Da Palma 2014]; H249A (site-directed mutagenesis, catalytically inactive mutant showing no autoprocessing) [Burri 2013]; Y285A (site-directed mutagenesis, molecular modeling) [Burri 2013]; P1003S (natural mutation identified in a female patient. The mutant protein is able to complement lipid and cholesterol biosynthetic capacities in cells that lack S1P and is abundant in both the ER and the Golgi) [Schweitzer 2019]
Subunits in Homo sapiens: x * 100000, about, SDS-PAGE [Weiss 2014]
Molecular weight in Homo sapiens: 98000 Da (SDS-PAGE) [Toure 2000]; 148000 Da (zymogen, SDS-PAGE) [Seidah 1999b]; 98000 Da [Seidah 2004]; 8500 Da (St-2 protein, time-of-flight mass spectrometry) [Pullikotil 2007]; 91000 Da (gel filtration) [Bodvard 2007]; 92300 Da (sequence analysis) [Bodvard 2007]; 100000 Da (x * 100000, about, SDS-PAGE) [Weiss 2014]
pH optimum in Homo sapiens: 6.5 [Toure 2000]; 8 (assay at) [Hawkins 2008]; 7.5 (assay at) [Burri 2012]
Temperature optimum in Homo sapiens: 37 °C (assay at) [Hawkins 2008]
Storage in Homo sapiens: -80°C, 40% (v/v) glycerol [Bodvard 2007]
Cloning in Homo sapiens: pCDNA3.1-SKI/S1P expressed in CHO-K1, BHK, Vero, or SRD-12B cells [Lenz 2001]; overexpression of proSKI variants in HepG2 cells [De Windt 2007]; full length SKI-1 and its H249A mutant expressed in HEK-293 cells, M19 cells, HuH7 cells and Hep-G2 cells. Wild-type SKI-1 and mutants H249A, L925A and K948A expressed in SRD-12B and CHO-K1 cells. Wild-type SKI-1 or a secretable form of St-1 containing a signal peptide followed by a FLAG tag at the N terminus and a V5 tag at the C terminus overexpressed in CHO-K1 cells. rSt-1 coexpressed with protease inhibitors in CHO-K1 and Neuro-2a cells. Mutants I985A, I989L, M990L, M990A, M990I, Y994A, N995A, and double mutant Y994A/N995A expressed in CHO-K1 cells [Pullikotil 2007]; SKI-1/S1P deficient SRD12B cells transiently transfected with SKI-1/S1P-containing vector [Bergeron 2007]; first 997 amino acids of human S1P lacking the C-terminal transmembrane region. Full-length sequence of human S1P. Both tagged with a C-terminal 8 x His-tag, subcloned into the entry vector pDONR201 and expressed by baculovirus expression vector system in Sf9 cells. Additionally, first 997 amino acids of human S1P lacking the C-terminal transmembrane region expressed in Sf21 cells and Trichoplusia ni egg, High Five cells [Bodvard 2007]; cDNA encoding amino acids 17 to 997, encompassing the prodomain, catalytic domain, and cysteine-rich domain of soluble site 1 protease (sS1P) is expressed in CHO cells [Hawkins 2008]; expression in CHO K1 and SRD-12B cells [Zandberg 2011]; transient expression of C-terminally His6-tagged full-length wild-type enzyme and a soluble enzyme variant truncated before the transmembrane domain, the catalytically inactive mutant H249A, B'/B, B' mutants of enzyme in HEK-293T cells, secretion of proteins. Wild-type and the DELTA AC SKI-1/S1P FL mutant are expressed in the SKI-I/S1P-deficient CHO cell line SRD12B, which lacks active endogenous enzyme [Da Palma 2014]; functional expression of full-length wild-type enzyme, which undergoes complete autoprocessing, in SRD12B cells. Recombinant expression HEK-293T and CHO cells, real-time quantitative PCR expression analysis [Burri 2012]; transient expression of wild-type and mutant enzymes in enzyme-deficient SRD12B cells [Burri 2013]
Purification in Homo sapiens: first 997 amino acids of human S1P lacking the C-terminal transmembrane region 103fold purified by immobilised metal affinity chromatography on Co2+ column [Bodvard 2007]; recombinant C-terminally His6-tagged wild-type mutant enzyme from HEK-293T cell medium by immobilized metal affinity chromatography [Da Palma 2014]
Application in Homo sapiens: degradation (S1P reduces the size of the luminal domain to prepare ATF6 to be an optimal S2P substrate) [Shen 2004]; cleaves glycoprotein, the only cleaved glycoprotein is incorporated into virions and this is necessary for the formation of infectious virus [Lenz 2001]; medicine (useful role of SKI-1/S1P in controlling cholesterol synthesis, particularly in the presence of endoplasmic reticulum stress. SKI-1/S1P inhibition may be a potential tool for the treatment of alcohol-induced liver steatosis) [De Windt 2007]; medicine (SKI-1/S1P processing is strictly required for incorporation of viral glycoproteins. SKI-1/S1P may represent a promising antiviral target) [Bergeron 2007]; medicine (small-molecule S1P inhibitors are capable of reducing cholesterol and fatty acid synthesis in vivo and, therefore, represent a potential new class of therapeutic agents for dyslipidemia and for a variety of cardiometabolic risk factors associated with diabetes, obesity, and the metabolic syndrome) [Hawkins 2008]; medicine (the enzyme is a potential target for melanoma therapy) [Weiss 2014]; medicine (in fibroblasts of mucolipidosis type II mice and Niemann-Pick type C patients characterized by aberrant cholesterol accumulation, the proteolytic cleavage of the alpha/beta-subunit precursor of N -acetylglucosamine-1-phosphotransferase is not impaired) [Kluender 2015]; medicine (a female patient with a heterozygous missense mutation in the transmembrane domain of S1P (Pro1003Ser) displays episodic, activity-induced, focal myoedema and myalgias with hyperCKemia. The clinical phenotype includes gastrointestinal hypomotility, ocular migraines, and polycystic ovary syndrome. The mutation leads to increased activation of protein response and lipid and cholesterol regulatory pathways and localization of S1P Pro1003Ser in the Golgi) [Schweitzer 2019]; medicine (S1P is a potential target for indirect-acting pan-serotypic anti-dengue virus agents) [Hyrina 2017]
Names used in Homo sapiens: S1P [Basak 2002, Vincent 2003, Seidah 1999b, Shen 2004, Stirling 2005, Hay 2007, Pullikotil 2007, Bodvard 2007, Hawkins 2008, Basak 2010, Urata 2011]; subtilisin kexin isozyme-1(SK-1)/site 1 protease (S1P) [Basak 2002]; hSKI-1 [Toure 2000]; SKI-1/S1P [Toure 2000, Seidah 2004, Lenz 2001, De Windt 2007, Pullikotil 2007, Bergeron 2007, Da Palma 2014, Burri 2013]; kexin [Basak 2004]; SK-1 [Basak 2004]; subtilisin kexin isozyme-1 [Basak 2004, Pullikotil 2007, Basak 2010]; subtilisin kexin-isozyme-1 [Seidah 2004, Basak 2010]; SKI-1 [Sanchez 2006, Pullikotil 2007, Bodvard 2007, Basak 2010, Zandberg 2011, Weiss 2014]; subtilisin kexin isozyme-1/site-1 protease [Bergeron 2007, Burri 2012]; MEROPS S08.8063 [Bodvard 2007]; subtilisin/kexin isozyme 1 [Bodvard 2007]; SREBP site 1 protease [Hawkins 2008]; PCSK8 [Basak 2010]; site 1 protease [Basak 2010]; subtilisin kexin isoenzyme-1 [Zandberg 2011]; subtilisin kexin isozyme 1/site 1 protease [Da Palma 2014, Burri 2013]; prohormone convertase subtilisin-kexin isoenzyme-1 [Weiss 2014]; subtilisin-kexin isoenzyme-1 [Weiss 2014]
Ki (mM) in Homo sapiens: 0.0118 benzyl N-[(2-[(E)-[2-(2-oxo-2-[[(1S)-2-oxo-2-phenoxy-1-phenylethyl]amino]ethoxy)phenyl]diazenyl]phenoxy)acetyl]-L-phenylalaninate pH 7.4, 37°C [Basak 2010]; 0.0118 dibenzyl (2R,2'S)-2,2'-[(E)-diazene-1,2-diylbis[benzene-2,1-diyloxy(1-oxoethane-2,1-diyl)imino]]bis(3-phenylpropanoate) in 25 mM Tris, 25 mM MES, 2 mM CaCl2, pH 7.4, at 37°C [Basak 2010]; 0.075 (2S,2'S)-2,2'-[(E)-diazene-1,2-diylbis[benzene-2,1-diyloxy(1-oxoethane-2,1-diyl)imino]]bis(3-methylbutanoic acid) in 25 mM Tris, 25 mM MES, 2 mM CaCl2, pH 7.4, at 37°C [Basak 2010]; 0.0758 N-[(2-[(E)-[2-(2-[[(1S)-1-carboxy-2-methylpropyl]amino]-2-oxoethoxy)phenyl]diazenyl]phenoxy)acetyl]-L-leucine pH 7.4, 37°C [Basak 2010]; 0.125 benzyl N-[(2-[(E)-[2-(2-[[(2S)-3-methyl-1-oxo-1-phenoxybutan-2-yl]amino]-2-oxoethoxy)phenyl]diazenyl]phenoxy)acetyl]-L-leucinate pH 7.4, 37°C [Basak 2010]; 0.125 dibenzyl (2R,2'S)-2,2'-[(E)-diazene-1,2-diylbis[benzene-2,1-diyloxy(1-oxoethane-2,1-diyl)imino]]bis(3-methylbutanoate) in 25 mM Tris, 25 mM MES, 2 mM CaCl2, pH 7.4, at 37°C [Basak 2010]; 0.14 (2R,2'R)-2,2'-[(E)-diazene-1,2-diylbis[benzene-2,1-diyloxy(1-oxoethane-2,1-diyl)imino[(2S)-1-oxo-4-phenylbutane-2,1-diyl]imino]]bis(3-phenylpropanoic acid) in 25 mM Tris, 25 mM MES, 2 mM CaCl2, pH 7.4, at 37°C [Basak 2010]; 0.225 (2S,2'S)-2,2'-[(E)-diazene-1,2-diylbis[benzene-2,1-diyloxy(1-oxoethane-2,1-diyl)imino]]bis(4-phenylbutanoic acid) in 25 mM Tris, 25 mM MES, 2 mM CaCl2, pH 7.4, at 37°C [Basak 2010]; 0.265 2,2'-[(E)-diazene-1,2-diylbis[benzene-2,1-diyloxy(1-oxoethane-2,1-diyl)imino]]diacetic acid in 25 mM Tris, 25 mM MES, 2 mM CaCl2, pH 7.4, at 37°C [Basak 2010]

Protein in Rattus norvegicus: studied in [Seidah 1999a, Seidah 2004, Buraczewska 2009, Yellaturu 2009]; Mbtps1 (Q9WTZ3) [Seidah 1999b]
Substrates and products in Rattus norvegicus: can cleave postsingle and possibly pairs of Thr residues in certain precursors [Seidah 1999a]; sterol regulatory element-binding protein + H2O -> ? [Yellaturu 2009]
Inhibitors (-) in Rattus norvegicus: 4-(2-aminoethyl)benzenesulfonyl fluoride hydrochloride [Buraczewska 2009]
Localisation in Rattus norvegicus: membrane [Seidah 1999a]
Source tissue in Rattus norvegicus: adrenal gland [Seidah 1999a, Seidah 1999b]; melanocyte [Seidah 1999a]; pituitary gland [Seidah 1999a, Seidah 1999b]; skin [Seidah 1999a, Seidah 1999b]; submaxillary gland [Seidah 1999a, Seidah 1999b]; thymus [Seidah 1999a, Seidah 1999b]; bone [Seidah 1999b]; brain [Seidah 1999b]; cerebellum [Seidah 1999b]; intestine [Seidah 1999b]; kidney [Seidah 1999b]; liver [Seidah 1999b]; molaris [Seidah 1999b]; muscle [Seidah 1999b]; retina [Seidah 1999b]; thyroid gland [Seidah 1999b]; tooth [Seidah 1999b]; UMR-106 cell (osteosarcoma cell line used. Mineralizing UMR 106 cells express a 98 kDa active, soluble form of SKI-1 within biomineralization foci. Non-mineralizing UMR cells differentially process SKI-1 into smaller immunoreactive fragments) [Buraczewska 2009]; hepatocyte [Yellaturu 2009]
Molecular weight in Rattus norvegicus: 35000 Da (SDS-PAGE, predominant form in non-mineralizing cultures are smaller than 35 kDa) [Buraczewska 2009]; 98000 Da (SDS-PAGE, expressed as a soluble enzyme in mineralizing UMR 106 cells) [Buraczewska 2009]
Names used in Rattus norvegicus: S1P [Seidah 1999a, Seidah 1999b, Yellaturu 2009]; SKI-1 [Seidah 1999a, Buraczewska 2009]; subtilisin-kexin-isozyme [Seidah 1999a]; S08.063 (Merops ID) [Seidah 1999b]; SKI-1/S1P [Seidah 2004]; site-1 protease [Yellaturu 2009]

Protein in Cricetulus griseus: studied in [DeBose-Boyd 1999, Espenshade 1999, Seidah 2004, Ye 2000, Nakagawa 2017]; MBTPS1 (Q9Z2A8) [Maisa 2009]
Natural substrates and products in Cricetulus griseus: initiates a process by which the active fragments of the SREBPs translocate to the nucleus and activate genes controlling the synthesis and uptake of cholersterol and unsaturated fatty acids in animal cells [DeBose-Boyd 1999]
Substrates and products in Cricetulus griseus: sterol regulatory element-binding protein + H2O -> ? (SREBP, cleaves the luminal loop following the tetrapeptide sequence Arg-Xaa-Xaa-Leu) [DeBose-Boyd 1999]; initiates a process by which the transcriptionally active N-terminal fragments of SREBPs are released from membranes [Espenshade 1999]; sterol regulatory element-binding protein + H2O -> ? (SREBP) [Espenshade 1999]; ATF6 + H2O -> ? (i.e. activating transcription factor 6) [Seidah 2004, Ye 2000]; glycoprotein precursor Gc + H2O -> ? [Maisa 2009]; (pro)renin receptor + H2O -> soluble (pro)renin receptor + ? [Nakagawa 2017]
Inhibitors (-) in Cricetulus griseus: PF429242 (inhibotor suppresses the formation of soluble (pro)renin receptor) [Nakagawa 2017]
Function in Cricetulus griseus: malfunction (in CHO cells deficient of S1P (termed SRD-12B cells) glycoprotein GP-C processing is abrogated after Lassa virus infection) [Maisa 2009]; physiological function (siRNA-mediated reduction of endogenous S1P in cChinese hamster ovary cells attenuates soluble (pro)renin receptor generation. Overexpression of S1P by transient transfection in this cell line increases s(P)RR generation. The S1P inhibitor PF429242 suppresses the generation of soluble (pro)renin receptor) [Nakagawa 2017]
Localisation in Cricetulus griseus: Golgi apparatus (cis-and medial-Golgi, but not in the trans-Golgi) [DeBose-Boyd 1999]; membrane [DeBose-Boyd 1999]; endoplasmic reticulum [Ye 2000]
Source tissue in Cricetulus griseus: CHO cell [Maisa 2009]
Post-translational modification in Cricetulus griseus: proteolytic modification (SP1-A is inactive and undergoes autocatalytic processing, generating an active form S1P-B, which is further cleaved after residue 186 to generate S1P-C) [DeBose-Boyd 1999]; glycoprotein (six potential N-glycosylation sites) [Espenshade 1999]; proteolytic modification (protein is inactive and undergoes autocatalytic processing, generating an active form S1P-B, which is further cleaved at an internal RRLL sequence to generate an active S1P-C) [Espenshade 1999]
Variants in Cricetulus griseus: S414A (inactive mutant, no autocatalytic processing to generate S1P-C) [Espenshade 1999]; S1P-deficient cells, ATF6 processing partially blocked [Ye 2000]; stable cell lines inducibly expressing S1P-adapted alpha1-antitrypsin variants inhibit the proteolytic maturation of glycoprotein GP-C. Introduction of the S1P recognition motifs RRIL and RRLL into the reactive center loop of alpha1-antitrypsin results in abrogation of glycoprotein GP-C processing by endogenous S1P to a similar level observed in S1P-deficient cells. Moreover, S1P-specific alpha1-antitrypsins significantly inhibit replication and spread of a replication-competent recombinant vesicular stomatitis virus expressing the Lassa virus glycoprotein GP as well as authentic Lassa virus [Maisa 2009]
Cloning in Cricetulus griseus: truncated from lacking the COOH-terminal membrane anchor, expressed in CHO cells [DeBose-Boyd 1999]; into pcMV-S1P-Myc [Ye 2000]
Application in Cricetulus griseus: S1P is required for the endoplasmic reticulum stress response as well as for lipid synthesis [Ye 2000]; medicine (glycoprotein cleavage by S1P is a promising target for the development of novel anti-arenaviral strategies) [Maisa 2009]
Names used in Cricetulus griseus: S1P [DeBose-Boyd 1999, Espenshade 1999, Ye 2000, Maisa 2009]; SKI-1/S1P [Seidah 2004]; convertase site 1 protease [Maisa 2009]

References:
[Seidah 1999a] Seidah, N.G.; Benjannet, S.; Hamelin, J.; Mamarbachi, A.M.; Basak, A.; Marcinkiewicz, J.; Mbikay, M.; Chretien, M.; Marcinkiewicz, M. The subtilisin/kexin family of precursor convertases. Emphasis on PC1, PC2/7B2, POMC and the novel enzyme SKI-1 (1999), Ann. N. Y. Acad. Sci., 885, 57-74.
[DeBose-Boyd 1999] DeBose-Boyd, R.A.; Brown, M.S.; Li, W.P.; Nohturfft, A.; Goldstein, J.L.; Espenshade, P.J. Transport-dependent proteolysis of SREBP: relocation of site-1 protease from Golgi to ER obviates the need for SREBP transport to Golgi (1999), Cell, 99, 703-712.
[Basak 2002] Basak, A.; Chretien, M.; Seidah, N.G. A rapid fluorometric assay for the proteolytic activity of SKI-1/S1P based on the surface glycoprotein of the hemorrhagic fever Lassa virus (2002), FEBS Lett., 514, 333-339.
[Espenshade 1999] Espenshade, P.J.; Cheng, D.; Goldstein, J.L.; Brown, M.S. Autocatalytic processing of site-1 protease removes propeptide and permits cleavage of sterol regulatory element-binding proteins (1999), J. Biol. Chem., 274, 22795-22804.
[Toure 2000] Toure, B.B.; Munzer, J.S.; Basak, A.; Benjannet, S.; Rochemont, J.; Lazure, C.; Chretien, M.; Seidah, N.G. Biosynthesis and enzymatic characterization of human SKI-1/S1P and the processing of its inhibitory prosegment (2000), J. Biol. Chem., 275, 2349-2358.
[Vincent 2003] Vincent, M.J.; Sanchez, A.J.; Erickson, B.R.; Basak, A.; Chretien, M.; Seidah, N.G.; Nichol, S.T. Crimean-Congo hemorrhagic fever virus glycoprotein proteolytic processing by subtilase SKI-1 (2003), J. Virol., 77, 8640-8649.
[Seidah 1999b] Seidah, N.G.; Mowla, S.J.; Hamelin, J.; Mamarbachi, A.M.; Benjannet, S.; Toure, B.B.; Basak, A.; Munzer, J.S.; Marcinkiewicz, J.; Zhong, M.; Barale, J.C.; Lazure, C.; Murphy, R.A.; Chretien, M.; Marcinkiewicz, M. Mammalian subtilisin/kexin isozyme SKI-1: A widely expressed proprotein convertase with a unique cleavage specificity and cellular localization (1999), Proc. Natl. Acad. Sci. USA, 96, 1321-1326.
[Basak 2004] Basak, S.; Stewart, N.A.; Chretien, M.; Basak, A. Aminoethyl benzenesulfonyl fluoride and its hexapeptide (Ac-VFRSLK) conjugate are both in vitro inhibitors of subtilisin kexin isozyme-1 (2004), FEBS Lett., 573, 186-194.
[Shen 2004] Shen, J.; Prywes, R. Dependence of site-2 protease cleavage of ATF6 on prior site-1 protease digestion is determined by the size of the luminal domain of ATF6 (2004), J. Biol. Chem., 279, 43046-43051.
[Seidah 2004] Seidah, N.G.; Chretien, M. Proprotein convertase SKI-1/SIP (2004), Handbook of Proteolytic Enzymes (Barrett, A. J. , Rawlings, N. D. , Woessner, J. F. , Eds. ) Academic Press, 2, 1845-1847.
[Sanchez 2006] Sanchez, A.J.; Vincent, M.J.; Erickson, B.R.; Nichol, S.T. Crimean-congo hemorrhagic fever virus glycoprotein precursor is cleaved by Furin-like and SKI-1 proteases to generate a novel 38-kilodalton glycoprotein (2006), J. Virol., 80, 514-525.
[Stirling 2005] Stirling, J.; OHare, P. CREB4, a transmembrane bZip transcription factor and potential new substrate for regulation and cleavage by S1P (2005), Mol. Biol. Cell, 17, 413-426.
[Ye 2000] Ye, J.; Rawson, R.B.; Komuro, R.; Chen, X.; Dave, U.P.; Prywes, R.; Brown, M.S.; Goldstein, J.L. ER stress induces cleavage of membrane-bound ATF6 by the same proteases that process SREBPs (2000), Mol. Cell, 6, 1355-1364.
[Lenz 2001] Lenz, O.; Ter Meulen, J.; Klenk, H.D.; Seidah, N.G.; Garten, W. The Lassa virus glycoprotein precursor GP-C is proteolytically processed by subtilase SKI-1/S1P (2001), Proc. Natl. Acad. Sci. USA, 98, 12701-12702.
[Hay 2007] Hay, B.A.; Abrams, B.; Zumbrunn, A.Y.; Valentine, J.J.; Warren, L.C.; Petras, S.F.; Shelly, L.D.; Xia, A.; Varghese, A.H.; Hawkins, J.L.; Van Camp, J.A.; Robbins, M.D.; Landschulz, K.; Harwood, H.J. Aminopyrrolidineamide inhibitors of site-1 protease (2007), Bioorg. Med. Chem. Lett., 17, 4411-4414.
[De Windt 2007] De Windt, A.; Rai, M.; Bernier, L.; Thelen, K.; Soini, J.; Lefebvre, C.; Chintawar, S.; Lavigne, J.; Saarinen, L.; Kytoemaeki, L.; Munzer, J.S.; Luetjohann, D.; Pandolfo, M.; Davignon, J.; Seidah, N.G.; Laaksonen, R. Gene Set Enrichment Analysis Reveals Several Globally Affected Pathways due to SKI-1/S1P Inhibition in HepG2 Cells (2007), DNA Cell Biol., 26, 765-772.
[Pullikotil 2007] Pullikotil, P.; Benjannet, S.; Mayne, J.; Seidah, N.G. The proprotein convertase SKI-1/S1P: Alternate translation and subcellular localization (2007), J. Biol. Chem., 282, 27402-27413.
[Bergeron 2007] Bergeron, E.; Vincent, M.J.; Nichol, S.T. Crimean-Congo hemorrhagic fever virus glycoprotein processing by the endoprotease SKI-1/S1P is critical for virus infectivity (2007), J. Virol., 81, 13271-13276.
[Bodvard 2007] Bodvard, K.; Mohlin, J.; Knecht, W. Recombinant expression, purification, and kinetic and inhibitor characterisation of human site-1-protease (2007), Protein Expr. Purif., 51, 308-319.
[Buraczewska 2009] Buraczewska, I.; Berne, B.; Lindberg, M.; Loden, M.; Toermae, H. Long-term treatment with moisturizers affects the mRNA levels of genes involved in keratinocyte differentiation and desquamation (2009), Arch. Dermatol. Res., 301, 175-181.
[Hawkins 2008] Hawkins, J.L.; Robbins, M.D.; Warren, L.C.; Xia, D.; Petras, S.F.; Valentine, J.J.; Varghese, A.H.; Wang, I.K.; Subashi, T.A.; Shelly, L.D.; Hay, B.A.; Landschulz, K.T.; Geoghegan, K.F.; Harwood, H.J. Pharmacologic inhibition of site 1 protease activity inhibits sterol regulatory element-binding protein processing and reduces lipogenic enzyme gene expression and lipid synthesis in cultured cells and experimental animals (2008), J. Pharmacol. Exp. Ther., 326, 801-808.
[Rojek 2008] Rojek, J.M.; Lee, A.M.; Nguyen, N.; Spiropoulou, C.F.; Kunz, S. Site 1 protease is required for proteolytic processing of the glycoproteins of the South American hemorrhagic fever viruses Junin, Machupo, and Guanarito (2008), J. Virol., 82, 6045-6051.
[Yellaturu 2009] Yellaturu, C.; Deng, X.; Park, E.; Raghow, R.; Elam, M. Insulin enhances the biogenesis of nuclear sterol regulatory element-binding protein (SREBP)-1c by posttranscriptionaldown-regulation of insig-2A and its dissociation from SREBP cleavage-activating protein (SCAP)•SREBP-1c complex (2009), J. Biol. Chem., 284, 31726-31734.
[Maisa 2009] Maisa, A.; Stroeher, U.; Klenk, H.D.; Garten, W.; Strecker, T. Inhibition of Lassa virus glycoprotein cleavage and multicycle replication by site 1 protease-adapted alpha(1)-antitrypsin variants (2009), PLoS Negl. Trop. Dis., 3, e446.
[Basak 2010] Basak, A.; Mitra, D.; Das, A.K.; Mohottalage, D.; Basak, A. C2-Symmetric azobenzene-amino acid conjugates and their inhibition of Subtilisin Kexin Isozyme-1 (2010), Bioorg. Med. Chem. Lett., 20, 3977-3981.
[Zandberg 2011] Zandberg, W.F.; Benjannet, S.; Hamelin, J.; Pinto, B.M.; Seidah, N.G. N-glycosylation controls trafficking, zymogen activation and substrate processing of proprotein convertases PC1/3 and subtilisin kexin isozyme-1 (2011), Glycobiology, 21, 1290-1300.
[Urata 2011] Urata, S.; Yun, N.; Pasquato, A.; Paessler, S.; Kunz, S.; de la Torre, J.C. Antiviral activity of a small-molecule inhibitor of arenavirus glycoprotein processing by the cellular site 1 protease (2011), J. Virol., 85, 795-803.
[Da Palma 2014] Da Palma, J.; Burri, D.; Oppliger, J.; Salamina, M.; Cendron, L.; De Laureto, P.; Seidah, N.; Kunz, S.; Pasquato, A. Zymogen activation and subcellular activity of subtilisin kexin isozyme 1/site 1 protease (2014), J. Biol. Chem., 289, 35743-35756.
[Weiss 2014] Weiss, N.; Stegemann, A.; Elsayed, M.A.; Schallreuter, K.U.; Luger, T.A.; Loser, K.; Metze, D.; Weishaupt, C.; Boehm, M. Inhibition of the prohormone convertase subtilisin-kexin isoenzyme-1 induces apoptosis in human melanoma cells (2014), J. Invest. Dermatol., 134, 168-175.
[Burri 2012] Burri, D.; Pasqual, G.; Rochat, C.; Seidah, N.; Pasquato, A.; Kunz, S. Molecular characterization of the processing of arenavirus envelope glycoprotein precursors by subtilisin kexin isozyme-1/site-1 protease (2012), J. Virol., 86, 4935-4946.
[Burri 2013] Burri, D.; da Palma, J.; Seidah, N.; Zanotti, G.; Cendron, L.; Pasquato, A.; Kunz, S. Differential recognition of old world and new world arenavirus envelope glycoproteins by subtilisin kexin isozyme 1 (SKI-1)/site 1 protease (S1P) (2013), J. Virol., 87, 6406-6414.
[Nakagawa 2017] Nakagawa, T.; Suzuki-Nakagawa, C.; Watanabe, A.; Asami, E.; Matsumoto, M.; Nakano, M.; Ebihara, A.; Uddin, M.N.; Suzuki, F. Site-1 protease is required for the generation of soluble (pro)renin receptor (2017), J. Biochem., 161, 369-379 .
[Kluender 2015] Kluender, S.; Heeren, J.; Markmann, S.; Santer, R.; Braulke, T.; Pohl, S. Site-1 protease-activated formation of lysosomal targeting motifs is independent of the lipogenic transcription control (2015), J. Lipid Res., 56, 1625-1632 .
[Schweitzer 2019] Schweitzer, G.; Gan, C.; Bucelli, R.; Wegner, D.; Schmidt, R.; Shinawi, M.; Finck, B.; Brookheart, R. A mutation in Site-1 Protease is associated with a complex phenotype that includes episodic hyperCKemia and focal myoedema (2019), Mol. Genet. Genomic Med., 2019, e733 .
[Hyrina 2017] Hyrina, A.; Meng, F.; McArthur, S.J.; Eivemark, S.; Nabi, I.R.; Jean, F. Human subtilisin kexin isozyme-1 (SKI-1)/Site-1 Protease (S1P) regulates cytoplasmic lipid droplet abundance A potential target for indirect-acting anti-dengue virus agents (2017), PLoS ONE, 12, e0174483 .
[Al-Maskari 2018] Al-Maskari, M.; Care, M.A.; Robinson, E.; Cocco, M.; Tooze, R.M.; Doody, G.M. Site-1 protease function is essential for the generation of antibody secreting cells and reprogramming for secretory activity (2018), Sci. Rep., 8, 14338 .